Reaction: diphosphate (MNXM11) + AMP (MNXM728294) + Glycyl-tRNA(Gly) (MNXM741181) = glycine (MNXM29) + ATP (MNXM3) + a tRNAGly (MNXM90340)
Not balanced or not checked.
Compounds:
- diphosphate (MNXM11; chebi:33019), HO7P2, charge -3, SMILES [H]OP(=O)([O-])OP(=O)([O-])[O-]
- AMP (MNXM728294; chebi:456215), C10H12N5O7P, charge -2, SMILES NC1=NC=NC2=C1N=CN2[C@@H]1O[C@H](COP(=O)([O-])[O-])[C@@H](O)[C@H]1O
- Glycyl-tRNA(Gly) (MNXM741181; keggC:C02412), C17H28NO17P2*3, charge 0, SMILES [*][C@@H]1O[C@H](COP(=O)(O)O[C@H]2[C@@H](O)[C@H]([*])O[C@@H]2COP(=O)(O)O[C@H]2[C@@H](O)[C@H]([*])O[C@@H]2CO)[C@@H](OC(=O)CN)[C@H]1O
- glycine (MNXM29; chebi:57305), C2H5NO2, charge 0, SMILES [NH3+]CC(=O)[O-]
- ATP (MNXM3; chebi:30616), C10H12N5O13P3, charge -4, SMILES NC1=NC=NC2=C1N=CN2[C@@H]1O[C@H](COP(=O)([O-])OP(=O)([O-])OP(=O)([O-])[O-])[C@@H](O)[C@H]1O
- a tRNAGly (MNXM90340; metacycM:GLY-tRNAs), C28H34N11O21P3*, charge -3, SMILES [*]OP(=O)([O-])OC[C@H]1O[C@@H](N2C=CC(N)=NC2=O)[C@H](O)[C@@H]1OP(=O)([O-])OC[C@H]1O[C@@H](N2C=CC(N)=NC2=O)[C@H](O)[C@@H]1OP(=O)([O-])OC[C@H]1O[C@@H](N2C=NC3=C(N)N=CN=C32)[C@H](O)[C@@H]1O

The same reaction in each source database:
- KEGG: ATP + Glycine + tRNA(Gly) <=> AMP + Diphosphate + Glycyl-tRNA(Gly)

Names: glycine:tRNA(Gly) ligase (AMP-forming); glycine--tRNA ligase
EC numbers: 6.1.1.14 (glycine--tRNA ligase)
Source identifiers: KEGG R03654
MetaNetX MNXR145097
